Organism: Zymomonas mobilis subsp. mobilis ZM4
Source: RegPrecise 3
Regulator type: Transcription factor
Regulation mode: repressor (activator)
Size: 14 genes in 9 operons
Method: comparative genomics reconstruction; positions are relative to the first gene's start codon

Regulated operons:
Operon omp1
  Site: ATTGCGAGACATTATCAAT at -36 (score 4.8)
  omp1 (ZMO1822): TonB-dependent siderophore receptor
Operon bfd-bfr
  Site: ATTGATACTTGTTATCATT at -84 (score 4.2)
  bfd (ZMO2019): Bacterioferritin-associated ferredoxin
  bfr (ZMO1410): Bacterioferritin
Operon adhA
  Site: TTTGCAAATGATTTTTATT at -241 (score 4.6)
  adhA (ZMO1236): Alcohol dehydrogenase (EC 1.1.1.1)
Operon fpr
  Site: ATTGAGATTTATTCGCAAA at -273 (score 5.3)
  fpr (ZMO1753): Ferredoxin-NADP reductase
Operon feoA-feoB
  Site: ATTGATAAGCAGTTGCATT at -158 (score 4.2)
  feoA (ZMO1540): Ferrous iron transport protein A
  feoB (ZMO1541): Ferrous iron transport protein B
Operon omp5
  Site: ATTGAAAATCAATCGCAAT at -161 (score 5.3)
  omp5 (ZMO1568): TonB-dependent siderophore receptor
Operon omp12-ZMO1630-ZMO1629-COG3182
  Site: ATTGACAATCAATATCAAT at -75 (score 4.3)
  omp12 (ZMO1631): TonB-dependent siderophore receptor
  ZMO1630: Hypothetical protein
  ZMO1629: Hypothetical protein
  COG3182 (ZMO1628): PepSY-associated TM helix domain protein
Operon omp11
  Site: ATTGAAAATCAATATCAAT at -80 (score 4.6)
  omp11 (ZMO0795): TonB-dependent siderophore receptor
Operon pbuA
  Site: TATGATATTGATTTGCAAT at -208 (score 4.6)
  pbuA (ZMO0188): Ferric-pseudobactin M114 receptor pbuA precursor

Regulon: Fur regulon
Biological process: Iron homeostasis
Effector: Iron ion, (Fe2+)
Regulator family: FUR
Regulator locus tag: ZMO1411
Regulog: Fur - Sphingomonadales
